Cadmium (part 5 of 30)
Mus musculus, Comparative Toxicogenomics Database, MeSH D002104

- [Cadmium Chloride results in increased abundance of Cadmium] which affects the expression of CDH2 protein (PMID 28119612)
- Polydeoxyribonucleotides affects the reaction [[Cadmium Chloride results in increased abundance of Cadmium] which affects the expression of CDH2 protein] (PMID 28119612)
- [Cadmium Chloride results in increased abundance of Cadmium] which results in increased expression of CDH22 mRNA (PMID 37325564)
- [Cadmium Chloride results in increased abundance of Cadmium] which results in decreased expression of CDH24 mRNA (PMID 37325564)
- [Cadmium Chloride results in increased abundance of Cadmium] which results in increased expression of CDHR5 mRNA (PMID 37236586)
- [Cadmium Chloride results in increased abundance of Cadmium] which results in increased expression of CDIN1 mRNA (PMID 37236586)
- [Cadmium Chloride results in increased abundance of Cadmium] which results in decreased expression of CDK11B mRNA (PMID 37236586)
- [Cadmium Chloride results in increased abundance of Cadmium] which results in decreased expression of CDK13 mRNA (PMID 28111341)
- [Cadmium Chloride results in increased abundance of Cadmium] which results in decreased expression of CDK18 mRNA (PMID 37236586)
- [Cadmium Chloride results in increased abundance of Cadmium] which results in decreased expression of CDK2AP2 mRNA (PMID 37325564)
- [Cadmium Chloride results in increased abundance of Cadmium] which results in increased expression of CDK5 mRNA (PMID 37236586)
- [Cadmium Chloride results in increased abundance of Cadmium] which results in increased expression of CDK6 mRNA (PMID 37236586)
- [Cadmium Chloride results in increased abundance of Cadmium] which results in decreased expression of CDKAL1 mRNA (PMID 37236586)
- [Cadmium Chloride results in increased abundance of Cadmium] which results in increased expression of CDKL2 mRNA (PMID 28111341)
- [Cadmium Chloride results in increased abundance of Cadmium] which results in decreased expression of CDKN1A mRNA (PMID 37236586)
- [Cadmium Chloride results in increased abundance of Cadmium] which results in increased expression of CDKN1A mRNA (PMID 31614173, 35134237)
- Selenium inhibits the reaction [Cadmium results in increased expression of CDKN1A mRNA] (PMID 29656123)
- [Cadmium Chloride results in increased abundance of Cadmium] which results in decreased expression of CDKN1B mRNA (PMID 37236586)
- [Cadmium Chloride results in increased abundance of Cadmium] which results in increased expression of CDKN1C mRNA (PMID 28111341, 35770551, 36200916)
- [Cadmium Chloride results in increased abundance of Cadmium] which results in decreased expression of CDKN2AIP mRNA (PMID 37236586)
- [Cadmium Chloride results in increased abundance of Cadmium] which results in decreased expression of CDKN2C mRNA (PMID 37236586)
- [Cadmium Chloride results in increased abundance of Cadmium] which results in decreased expression of CDKN2D mRNA (PMID 37325564)
- CDM results in decreased susceptibility to Cadmium (PMID 10762002)
- [Cadmium Chloride results in increased abundance of Cadmium] which results in decreased expression of CDO1 mRNA (PMID 37236586)
- [Cadmium Chloride results in increased abundance of Cadmium] which results in increased expression of CDO1 mRNA (PMID 37325564)
- [Cadmium Chloride results in increased abundance of Cadmium] which results in increased expression of CDR1 mRNA (PMID 28111341)
- [Cadmium Chloride results in increased abundance of Cadmium] which affects the expression of CEACAM1 mRNA (PMID 37236586)
- [Cadmium Chloride results in increased abundance of Cadmium] which results in decreased expression of CEACAM1 mRNA (PMID 37236586)
- [Cadmium Chloride results in increased abundance of Cadmium] which results in increased expression of CEACAM1 mRNA (PMID 28111341)
- [Cadmium Chloride results in increased abundance of Cadmium] which results in increased expression of CEACAM11 mRNA (PMID 37325564)
- [Cadmium Chloride results in increased abundance of Cadmium] which results in increased expression of CEACAM13 mRNA (PMID 37325564)
- [Cadmium Chloride results in increased abundance of Cadmium] which results in increased expression of CEBPA mRNA (PMID 29939372, 37236586)
- [Cadmium Chloride results in increased abundance of Cadmium] which results in decreased expression of CEBPG mRNA (PMID 28111341)
- [Cadmium Chloride results in increased abundance of Cadmium] which results in increased expression of CEBPZ mRNA (PMID 37236586)
- [Cadmium Chloride results in increased abundance of Cadmium] which results in decreased expression of CEL mRNA (PMID 37236586)
- [Cadmium Chloride results in increased abundance of Cadmium] which results in decreased expression of CELA2A mRNA (PMID 37236586)
- [Cadmium Chloride results in increased abundance of Cadmium] which results in decreased expression of CELF2 mRNA (PMID 37236586)
- [Cadmium Chloride results in increased abundance of Cadmium] which affects the expression of CELF3 mRNA (PMID 28111341)
- [Cadmium Chloride results in increased abundance of Cadmium] which results in increased expression of CELSR1 mRNA (PMID 37325564)
- [Cadmium Chloride results in increased abundance of Cadmium] which results in decreased expression of CENATAC mRNA (PMID 37236586)
- [Cadmium Chloride results in increased abundance of Cadmium] which results in increased expression of CENPC1 mRNA (PMID 37236586)
- [Cadmium Chloride results in increased abundance of Cadmium] which results in decreased expression of CEP135 mRNA (PMID 37236586)
- [Cadmium Chloride results in increased abundance of Cadmium] which results in decreased expression of CEP20 mRNA (PMID 37236586)
- [Cadmium Chloride results in increased abundance of Cadmium] which results in increased expression of CEP250 mRNA (PMID 37236586)
- [Cadmium Chloride results in increased abundance of Cadmium] which results in decreased expression of CEP290 mRNA (PMID 37236586)
- [Cadmium Chloride results in increased abundance of Cadmium] which results in increased expression of CEP41 mRNA (PMID 37236586)
- [Cadmium Chloride results in increased abundance of Cadmium] which results in decreased expression of CEP63 mRNA (PMID 37236586)
- [Cadmium Chloride results in increased abundance of Cadmium] which results in increased expression of CEP76 mRNA (PMID 37325564)
- [Cadmium Chloride results in increased abundance of Cadmium] which results in increased expression of CEP78 mRNA (PMID 37236586)
- [Cadmium Chloride results in increased abundance of Cadmium] which results in decreased expression of CEP83 mRNA (PMID 37236586)
- [Cadmium Chloride results in increased abundance of Cadmium] which results in increased expression of CEP83OS mRNA (PMID 37236586)
- [Cadmium Chloride results in increased abundance of Cadmium] which results in increased expression of CEP85 mRNA (PMID 37236586)
- [Cadmium Chloride results in increased abundance of Cadmium] which results in decreased expression of CEP97 mRNA (PMID 37236586)
- [Cadmium Chloride results in increased abundance of Cadmium] which results in decreased expression of CERKL mRNA (PMID 37236586)
- [Cadmium Chloride results in increased abundance of Cadmium] which results in increased expression of CERS5 mRNA (PMID 37236586)
- [Cadmium Chloride results in increased abundance of Cadmium] which results in increased expression of CERS6 mRNA (PMID 37236586)
- [Cadmium Chloride results in increased abundance of Cadmium] which results in increased expression of CES1F mRNA (PMID 37236586)
- [Cadmium Chloride results in increased abundance of Cadmium] which results in increased expression of CES2E mRNA (PMID 37236586)
- [Cadmium Chloride results in increased abundance of Cadmium] which results in increased expression of CETN2 mRNA (PMID 37236586)
- [Cadmium Chloride results in increased abundance of Cadmium] which results in increased expression of CFAP141 mRNA (PMID 28111341)
- [Cadmium Chloride results in increased abundance of Cadmium] which results in decreased expression of CFAP43 mRNA (PMID 37325564)
- [Cadmium Chloride results in increased abundance of Cadmium] which results in increased expression of CFAP54 mRNA (PMID 37236586)
- [Cadmium Chloride results in increased abundance of Cadmium] which results in decreased expression of CFAP74 mRNA (PMID 37325564)
- [Cadmium Chloride results in increased abundance of Cadmium] which results in increased expression of CFAP97 mRNA (PMID 37236586)
- [Tetradecanoylphorbol Acetate co-treated with [Cadmium Chloride results in increased abundance of Cadmium]] affects the expression of CFH mRNA (PMID 31904401)
- [Cadmium Chloride results in increased abundance of Cadmium] which results in decreased expression of CFL2 mRNA (PMID 37236586)
- [Cadmium Chloride results in increased abundance of Cadmium] which results in decreased expression of CGN mRNA (PMID 37325564)
- [Cadmium Chloride results in increased abundance of Cadmium] which results in increased expression of CGN mRNA (PMID 37236586)
- [Cadmium Chloride results in increased abundance of Cadmium] which results in increased expression of CHAC2 mRNA (PMID 37236586)
- [Cadmium Chloride results in increased abundance of Cadmium] which results in increased expression of CHAD mRNA (PMID 37236586)
- [Tetradecanoylphorbol Acetate co-treated with [Cadmium Chloride results in increased abundance of Cadmium]] affects the expression of CHAT mRNA (PMID 31904401)
- [Cadmium Chloride results in increased abundance of Cadmium] which results in increased expression of CHCHD1 mRNA (PMID 37236586)
- [Cadmium Chloride results in increased abundance of Cadmium] which results in increased expression of CHCHD10 mRNA (PMID 37236586)
- [Cadmium Chloride results in increased abundance of Cadmium] which results in decreased expression of CHD1 mRNA (PMID 37236586)
- [Cadmium Chloride results in increased abundance of Cadmium] which results in decreased expression of CHD3 mRNA (PMID 37325564)
- [Cadmium Chloride results in increased abundance of Cadmium] which results in increased expression of CHD5 mRNA (PMID 28111341)
- [Cadmium Chloride results in increased abundance of Cadmium] which affects the expression of CHDH mRNA (PMID 28111341)
- [Cadmium Chloride results in increased abundance of Cadmium] which results in increased expression of CHDH mRNA (PMID 37236586)
- [Cadmium Chloride results in increased abundance of Cadmium] which results in decreased expression of CHIC2 mRNA (PMID 37236586)
- [Cadmium Chloride results in increased abundance of Cadmium] which results in decreased expression of CHKA mRNA (PMID 37236586)
- [Cadmium Chloride results in increased abundance of Cadmium] which results in increased expression of CHM mRNA (PMID 37236586)
- [Cadmium Chloride results in increased abundance of Cadmium] which results in decreased expression of CHMP1B mRNA (PMID 37236586)
- [Cadmium Chloride results in increased abundance of Cadmium] which results in decreased expression of CHMP1B2 mRNA (PMID 37236586)
- [Cadmium Chloride results in increased abundance of Cadmium] which results in increased expression of CHMP2A mRNA (PMID 37236586)
- [Cadmium Chloride results in increased abundance of Cadmium] which results in increased expression of CHMP2B mRNA (PMID 37325564)
- [Cadmium Chloride results in increased abundance of Cadmium] which results in increased expression of CHRD mRNA (PMID 37236586)
- [Cadmium Chloride results in increased abundance of Cadmium] which results in increased expression of CHRM3 mRNA (PMID 37236586)
- [Cadmium Chloride results in increased abundance of Cadmium] which results in increased expression of CHRNA4 mRNA (PMID 37325564)
- [Cadmium Chloride results in increased abundance of Cadmium] which results in increased expression of CHST13 mRNA (PMID 37236586, 37325564)
- [Cadmium Chloride results in increased abundance of Cadmium] which results in decreased expression of CHTOP mRNA (PMID 37236586)
- [Cadmium Chloride results in increased abundance of Cadmium] which results in increased expression of CIAO1 mRNA (PMID 37236586)
- [Cadmium Chloride results in increased abundance of Cadmium] which results in decreased expression of CIAO3 mRNA (PMID 37236586)
- [Cadmium Chloride results in increased abundance of Cadmium] which results in increased expression of CIART mRNA (PMID 37236586)
- [Cadmium Chloride results in increased abundance of Cadmium] which results in increased expression of CIBAR1 mRNA (PMID 37236586)
- [Cadmium Chloride results in increased abundance of Cadmium] which results in increased expression of CIC mRNA (PMID 37236586)
- [Cadmium Chloride results in increased abundance of Cadmium] which results in increased expression of CIDEB mRNA (PMID 37236586)
- [Cadmium Chloride results in increased abundance of Cadmium] which results in increased expression of CIDEC mRNA (PMID 36200916, 38382403)
- [Cadmium Chloride results in increased abundance of Cadmium] which results in increased expression of CIITA mRNA (PMID 37236586)
- [Cadmium Chloride results in increased abundance of Cadmium] which results in increased expression of CILK1 mRNA (PMID 37236586)
- [Cadmium Chloride results in increased abundance of Cadmium] which results in increased expression of CIMIP2A mRNA (PMID 28111341)
- [Cadmium Chloride results in increased abundance of Cadmium] which results in increased expression of CIRBP mRNA (PMID 37325564)
- [Cadmium Chloride results in increased abundance of Cadmium] which results in decreased expression of CISD2 mRNA (PMID 37236586)
- [Cadmium Chloride results in increased abundance of Cadmium] which results in increased expression of CISH mRNA (PMID 37236586)
- [Cadmium Chloride results in increased abundance of Cadmium] which results in decreased expression of CITED2 mRNA (PMID 37236586)
- [Cadmium Chloride results in increased abundance of Cadmium] which affects the expression of CKAP5 mRNA (PMID 28111341)
- [Cadmium Chloride results in increased abundance of Cadmium] which results in decreased expression of CKAP5 mRNA (PMID 37236586)
- [Cadmium Chloride results in increased abundance of Cadmium] which results in increased expression of CKB mRNA (PMID 37236586)
- [Cadmium Chloride results in increased abundance of Cadmium] which results in decreased expression of CLASP2 mRNA (PMID 37236586)
- [Cadmium Chloride results in increased abundance of Cadmium] which results in increased expression of CLASRP mRNA (PMID 28111341)
- [Cadmium Chloride results in increased abundance of Cadmium] which results in decreased expression of CLCC1 mRNA (PMID 37236586)
- [Cadmium Chloride results in increased abundance of Cadmium] which results in decreased expression of CLCN5 mRNA (PMID 37236586)
- [Cadmium Chloride results in increased abundance of Cadmium] which results in decreased expression of CLDN1 mRNA (PMID 37236586)
- [Cadmium Chloride results in increased abundance of Cadmium] which results in increased expression of CLDN1 mRNA (PMID 37325564)
- fexaramine inhibits the reaction [Cadmium results in decreased expression of CLDN1 mRNA] (PMID 35934034)
- [Cadmium Chloride results in increased abundance of Cadmium] which results in decreased expression of CLDN11 protein (PMID 28119612)
- Polydeoxyribonucleotides inhibits the reaction [[Cadmium Chloride results in increased abundance of Cadmium] which results in decreased expression of CLDN11 protein] (PMID 28119612)
- [Cadmium Chloride results in increased abundance of Cadmium] which results in decreased expression of CLDN12 mRNA (PMID 28111341)
- [Cadmium Chloride results in increased abundance of Cadmium] which results in increased expression of CLDN3 mRNA (PMID 37236586)
- [Cadmium co-treated with Dextran Sulfate] results in decreased expression of CLDN3 protein (PMID 32711312)
- Cadmium promotes the reaction [Dextran Sulfate results in decreased expression of CLDN3 mRNA] (PMID 32711312)
- [Cadmium Chloride results in increased abundance of Cadmium] which results in increased expression of CLDN5 mRNA (PMID 37236586, 37325564)
- [Cadmium Chloride results in increased abundance of Cadmium] which results in increased expression of CLEC14A mRNA (PMID 37236586)
- [Cadmium Chloride results in increased abundance of Cadmium] which results in increased expression of CLEC2H mRNA (PMID 37236586)
- [Cadmium Chloride results in increased abundance of Cadmium] which results in increased expression of CLEC9A mRNA (PMID 37236586)
- [Cadmium Chloride results in increased abundance of Cadmium] which results in decreased expression of CLK1 mRNA (PMID 37325564)
- [Cadmium Chloride results in increased abundance of Cadmium] which results in increased expression of CLK3 mRNA (PMID 37236586)
- [Cadmium Chloride results in increased abundance of Cadmium] which results in decreased expression of CLK4 mRNA (PMID 37236586)
- [Cadmium Chloride results in increased abundance of Cadmium] which results in decreased expression of CLMN mRNA (PMID 37325564)
- [Cadmium Chloride results in increased abundance of Cadmium] which results in decreased expression of CLOCK mRNA (PMID 28111341, 37236586)
- [Cadmium Chloride results in increased abundance of Cadmium] which results in decreased expression of CLPS mRNA (PMID 37325564)
- [Cadmium Chloride results in increased abundance of Cadmium] which results in decreased expression of CLPX mRNA (PMID 37236586)
- [Cadmium Chloride results in increased abundance of Cadmium] which results in increased expression of CLSTN3 mRNA (PMID 37236586)
- [Cadmium Chloride results in increased abundance of Cadmium] which results in increased expression of CLTC mRNA (PMID 37325564)
- Cadmium results in increased expression of and results in increased secretion of CLU protein (PMID 19288494)
- Nimodipine inhibits the reaction [Cadmium results in increased expression of CLU protein] (PMID 19288494)
- SLC30A1 inhibits the reaction [Cadmium results in increased expression of and results in increased secretion of CLU protein] (PMID 19288494)
- [Cadmium Chloride results in increased abundance of Cadmium] which results in increased expression of CLVS1 mRNA (PMID 37236586)
- [Cadmium Chloride results in increased abundance of Cadmium] which results in increased expression of CMC2 mRNA (PMID 37236586)
- [Cadmium Chloride results in increased abundance of Cadmium] which results in decreased expression of CMPK2 mRNA (PMID 37325564)
- [Cadmium Chloride results in increased abundance of Cadmium] which results in decreased expression of CMSS1 mRNA (PMID 37236586)
- [Cadmium Chloride results in increased abundance of Cadmium] which results in increased expression of CNBP mRNA (PMID 28111341)
- [Cadmium Chloride results in increased abundance of Cadmium] which results in decreased expression of CNIH2 mRNA (PMID 28111341)
- [Cadmium Chloride results in increased abundance of Cadmium] which results in increased expression of CNIH4 mRNA (PMID 37236586)
- [Cadmium Chloride results in increased abundance of Cadmium] which results in decreased expression of CNNM2 mRNA (PMID 37325564)
- [Cadmium Chloride results in increased abundance of Cadmium] which results in increased expression of CNNM2 mRNA (PMID 28111341)
- [Cadmium Chloride results in increased abundance of Cadmium] which results in decreased expression of CNNM3 mRNA (PMID 37325564)
- [Cadmium Chloride results in increased abundance of Cadmium] which results in decreased expression of CNOT2 mRNA (PMID 37236586)
- [Cadmium Chloride results in increased abundance of Cadmium] which results in decreased expression of CNOT3 mRNA (PMID 37236586)
- [Cadmium Chloride results in increased abundance of Cadmium] which results in increased expression of CNP mRNA (PMID 28111341)
- [Cadmium Chloride results in increased abundance of Cadmium] which results in increased expression of CNTNAP1 mRNA (PMID 37236586)
- [Cadmium Chloride results in increased abundance of Cadmium] which results in decreased expression of CNTRL mRNA (PMID 37236586)
- [Cadmium Chloride results in increased abundance of Cadmium] which results in decreased expression of COA3 mRNA (PMID 37236586)
- [Cadmium Chloride results in increased abundance of Cadmium] which results in decreased expression of COA8 mRNA (PMID 37236586)
- [Cadmium Chloride results in increased abundance of Cadmium] which affects the expression of COBLL1 mRNA (PMID 37236586)
- [Cadmium Chloride results in increased abundance of Cadmium] which results in increased expression of COG7 mRNA (PMID 37236586)
- [Tetradecanoylphorbol Acetate co-treated with [Cadmium Chloride results in increased abundance of Cadmium]] affects the expression of COL11A1 mRNA (PMID 31904401)
- [Cadmium Chloride results in increased abundance of Cadmium] which results in decreased expression of COL12A1 mRNA (PMID 37236586)
- [Cadmium Chloride results in increased abundance of Cadmium] which results in decreased expression of COL16A1 mRNA (PMID 37325564)
- [[Cadmium Chloride results in increased abundance of Cadmium] which co-treated with Dietary Fats] results in increased expression of COL1A1 mRNA (PMID 30912652)
- [[Cadmium Chloride results in increased abundance of Cadmium] which co-treated with Dietary Fats] results in increased expression of COL1A1 protein (PMID 30912652)
- [Cadmium Chloride results in increased abundance of Cadmium] which results in decreased expression of COL1A1 mRNA (PMID 37022104, 37325564)
- [Cadmium Chloride results in increased abundance of Cadmium] which results in increased expression of COL1A1 mRNA (PMID 36200916)
- [Cadmium co-treated with Dietary Fats] results in increased expression of COL1A1 protein (PMID 34875320)
- Cadmium promotes the reaction [Dietary Fats results in increased expression of COL1A1 protein] (PMID 34875320)
- [Carbon Tetrachloride co-treated with Cadmium] results in increased expression of COL1A1 mRNA (PMID 33866181)
- [NFE2L2 protein affects the susceptibility to Cadmium] which affects the metabolism of COL1A1 protein (PMID 38896780)
- [[Cadmium Chloride results in increased abundance of Cadmium] which co-treated with Dietary Fats] results in increased expression of COL1A2 mRNA (PMID 30912652)
- [Cadmium Chloride results in increased abundance of Cadmium] which results in decreased expression of COL1A2 mRNA (PMID 37325564)
- [Cadmium Chloride results in increased abundance of Cadmium] which results in increased expression of COL2A1 mRNA (PMID 37236586)
- METTL3 protein inhibits the reaction [[Cadmium Chloride results in increased abundance of Cadmium] which results in increased expression of COL2A1 mRNA] (PMID 37236586)
- [Tetradecanoylphorbol Acetate co-treated with [Cadmium Chloride results in increased abundance of Cadmium]] affects the expression of COL2A1 mRNA (PMID 31904401)
- [[Cadmium Chloride results in increased abundance of Cadmium] which co-treated with Dietary Fats] results in increased expression of COL3A1 mRNA (PMID 30912652)
- [Cadmium Chloride results in increased abundance of Cadmium] which results in decreased expression of COL3A1 mRNA (PMID 37022104, 37325564)
- Polystyrenes promotes the reaction [[Cadmium Chloride results in increased abundance of Cadmium] which results in decreased expression of COL3A1 mRNA] (PMID 37022104)
- [Cadmium Chloride results in increased abundance of Cadmium] which results in decreased expression of COL4A1 mRNA (PMID 37236586)
- [Cadmium Chloride results in increased abundance of Cadmium] which results in decreased expression of COL5A1 mRNA (PMID 37325564)
- [Cadmium Chloride results in increased abundance of Cadmium] which results in increased expression of COL5A1 mRNA (PMID 36200916, 37236586)
- [Cadmium Chloride results in increased abundance of Cadmium] which results in decreased expression of COL5A2 mRNA (PMID 37236586)
- [Cadmium Chloride results in increased abundance of Cadmium] which results in increased expression of COL5A2 mRNA (PMID 36200916)
- [Cadmium Chloride results in increased abundance of Cadmium] which results in decreased expression of COL6A1 mRNA (PMID 37236586)
- [Cadmium Chloride results in increased abundance of Cadmium] which results in increased expression of COL6A1 mRNA (PMID 36200916)
- [Cadmium Chloride results in increased abundance of Cadmium] which results in decreased expression of COL7A1 mRNA (PMID 37325564)
- [Cadmium Chloride results in increased abundance of Cadmium] which results in increased expression of COL9A3 mRNA (PMID 28111341)
- [Cadmium Chloride results in increased abundance of Cadmium] which results in decreased expression of COLGALT1 mRNA (PMID 37325564)
- [Cadmium Chloride results in increased abundance of Cadmium] which results in increased expression of COMMD4 mRNA (PMID 37236586)
- [Cadmium Chloride results in increased abundance of Cadmium] which results in decreased expression of COMMD6 mRNA (PMID 37236586)
- [Cadmium Chloride results in increased abundance of Cadmium] which results in increased expression of COPG1 mRNA (PMID 37236586)
- [Cadmium Chloride results in increased abundance of Cadmium] which results in increased expression of COPS2 mRNA (PMID 37325564)
- [Cadmium Chloride results in increased abundance of Cadmium] which results in decreased expression of COPS4 mRNA (PMID 37236586)
- [Cadmium Chloride results in increased abundance of Cadmium] which results in increased expression of COPS5 mRNA (PMID 28111341)
- [Cadmium Chloride results in increased abundance of Cadmium] which results in increased expression of COQ10B mRNA (PMID 37236586)
- [Cadmium Chloride results in increased abundance of Cadmium] which results in increased expression of COQ2 mRNA (PMID 37236586)
- [Cadmium Chloride results in increased abundance of Cadmium] which results in increased expression of COQ3 mRNA (PMID 37325564)
- [Cadmium Chloride results in increased abundance of Cadmium] which results in decreased expression of COQ8A mRNA (PMID 37236586)
- [Cadmium Chloride results in increased abundance of Cadmium] which results in increased expression of COQ9 mRNA (PMID 37236586)
- [Cadmium Chloride results in increased abundance of Cadmium] which results in increased expression of CORO1B mRNA (PMID 37236586)
- [Cadmium Chloride results in increased abundance of Cadmium] which results in decreased expression of CORO1C mRNA (PMID 28111341)
- [Cadmium Chloride results in increased abundance of Cadmium] which results in increased expression of CORO2A mRNA (PMID 28111341)
- [Cadmium Chloride results in increased abundance of Cadmium] which results in increased expression of COX1 mRNA (PMID 37325564)
- [Cadmium Chloride results in increased abundance of Cadmium] which results in decreased expression of COX11 mRNA (PMID 37236586)
- [Cadmium Chloride results in increased abundance of Cadmium] which results in increased expression of COX15 mRNA (PMID 28111341)
- [Cadmium Chloride results in increased abundance of Cadmium] which results in increased expression of COX16 mRNA (PMID 37236586)
- [Cadmium Chloride results in increased abundance of Cadmium] which results in increased expression of COX18 mRNA (PMID 37236586)
- [Cadmium Chloride results in increased abundance of Cadmium] which results in decreased expression of COX4 protein (PMID 34481905)
- Resveratrol inhibits the reaction [Cadmium results in decreased expression of COX4 protein] (PMID 28286268)
- [Cadmium Chloride results in increased abundance of Cadmium] which results in increased expression of COX4I1 protein (PMID 37022104)
- [Cadmium Chloride results in increased abundance of Cadmium] which affects the expression of COX6A1 mRNA (PMID 37236586)
- [Cadmium Chloride results in increased abundance of Cadmium] which results in increased expression of COX7A2L mRNA (PMID 37325564)
- [Cadmium Chloride results in increased abundance of Cadmium] which results in decreased expression of CPA1 mRNA (PMID 37236586)
- [Cadmium Chloride results in increased abundance of Cadmium] which results in decreased expression of CPA2 mRNA (PMID 37236586)
- [Cadmium Chloride results in increased abundance of Cadmium] which results in decreased expression of CPB1 mRNA (PMID 37236586)
- [Cadmium Chloride results in increased abundance of Cadmium] which results in increased expression of CPE mRNA (PMID 37236586)
- [Cadmium Chloride results in increased abundance of Cadmium] which results in increased expression of CPEB1 mRNA (PMID 37236586)
- [Cadmium Chloride results in increased abundance of Cadmium] which results in decreased expression of CPEB2 mRNA (PMID 37236586)
- [Cadmium Chloride results in increased abundance of Cadmium] which results in decreased expression of CPEB4 mRNA (PMID 37236586)
- [Cadmium Chloride results in increased abundance of Cadmium] which results in decreased expression of CPLANE1 mRNA (PMID 37236586)
- [Cadmium Chloride results in increased abundance of Cadmium] which results in increased expression of CPLX2 mRNA (PMID 28111341)
- [Cadmium Chloride results in increased abundance of Cadmium] which results in increased expression of CPNE5 mRNA (PMID 37236586)
- [Cadmium Chloride results in increased abundance of Cadmium] which results in increased expression of CPPED1 mRNA (PMID 37236586)
- [Cadmium Chloride results in increased abundance of Cadmium] which results in decreased expression of CPS1 mRNA (PMID 37236586)
- [Cadmium Chloride results in increased abundance of Cadmium] which results in increased expression of CPT1B mRNA (PMID 37236586, 38382403)
- [Cadmium Chloride results in increased abundance of Cadmium] which results in increased expression of CPT2 mRNA (PMID 38382403)
- [Cadmium Chloride results in increased abundance of Cadmium] which results in decreased expression of CPXM1 mRNA (PMID 37325564)
- [Cadmium Chloride results in increased abundance of Cadmium] which results in increased expression of CRACR2B mRNA (PMID 37236586)
- [Cadmium Chloride results in increased abundance of Cadmium] which results in decreased expression of CRAT mRNA (PMID 37236586)
- [Cadmium Chloride results in increased abundance of Cadmium] which affects the expression of CRBN mRNA (PMID 28111341)
- [Cadmium Chloride results in increased abundance of Cadmium] which results in decreased expression of CRBN mRNA (PMID 37236586)
